dTDP-L-olivose (cpd08717) in ModelSEED biochemistry

formula C16H24N2O14P2, charge -2, mass 530.0; SMILES Cc1cn([C@H]2C[C@H](O)[C@@H](COP(=O)([O-])OP(=O)([O-])O[C@@H]3C[C@H](O)[C@@H](O)[C@H](C)O3)O2)c(=O)[nH]c1=O; InChIKey GLUZBIYLBPDBPE-LITXJTQSSA-L

Synonyms: dTDP-beta-L-olivose

KEGG C11920; MetaCyc CPD-11915

Formed in:
- NADPH + H+ + dTDP-4-oxo-2,6-dideoxy-D-glucose <=> NADP + dTDP-L-olivose (rxn04293)
- NADPH + H+ + dTDP-4-oxo-2,6-dideoxy-L-mannose <=> NADP + dTDP-L-olivose (rxn04296)
Consumed in:
- S-Adenosyl-L-methionine + dTDP-L-olivose <=> S-Adenosyl-homocysteine + H+ + dTDP-L-oleandrose (rxn04294)
- dTDP-L-olivose + Oleandolide <=> H+ + dTDP + L-Olivosyl-oleandolide (rxn04316, EC 2.4.1.-)
- NADP + dTDP-L-olivose <=> NADPH + H+ + dTDP-4-dehydro-2,6-dideoxy-beta-L-galactose (rxn23254, EC 1.1.1.-)